Pathway figure: Roles of PGs/GAGs on the breast cancer motile phenotype
Paper: The Motile Breast Cancer Phenotype Roles of Proteoglycans/Glycosaminoglycans. Dragana Nikitovic, et al. Biomed Res Int. 2014;2014:124321. PMC4129668, F1
Possible Homo sapiens genes, matched automatically to the figure's text: WNT5A, SRC, EGFR

Caption: Roles of PGs/GAGs on the breast cancer motile phenotype. (A) Complex formation between syndecan1 (SDC1) and integrin-α ν β3 activate focal adhesion kinase to facilitate breast cancer cell spreading. (B) The specific binding of SDC4, through its HS chains, to fibronectin activates FAK/protein kinase Ca (PKCa) downstream signaling to initiate focal adhesion formation. (C) Wnt5a attaches to glypican6 in order to enhance breast cancer cell invasive migration through the involvement of noncanonical Wnt pathway and JNK/p38 downstream signaling. (D) Complex formation among versican, EGFR, and Int-βL activates extracellular matrix regulated kinase (ERK1/2) signaling to promote breast cancer metastasis. (E) Binding of decorin to EGFR causes receptor internalization, degradation, and subsequent inhibition of EGFR signaling.
